Pathway figure: Simplified scheme of the UVR8 pathway in UV-B-induced stomatal closure
Paper: Ultraviolet-B-Induced Stomatal Closure in Arabidopsis Is Regulated by the UV RESISTANCE LOCUS8 Photoreceptor in a Nitric Oxide-Dependent Mechanism. Vanesa Tossi, et al. Plant Physiol. 2014 Apr;164(4):2220-2230. PMC3982774, F8
Text mining of the figure suggests these Homo sapiens genes: COP1

Caption: Simplified scheme of the UVR8 pathway in UV-B-induced stomatal closure. See text for details. Black arrows indicate induction. Black bars indicate negative regulation. Gray arrows indicate protein interaction and rearrangement and dashed line indicates hypothetical cell response. I-R, Inward-rectifying K+ channel; A, anion channel.
